Caption: Overview of H2S synthesizing reactions. A. H2S can be synthesized by the transsulfuration pathway enzymes, CBS and CSE or by the cysteine catabolism pathway enzymes, CAT/AAT and MST. The canonical transsulfuration reactions catalyzed by CBS and CSE results in the conversion of serine and homocysteine to cysteine. However, these enzymes can also utilize cysteine and homocysteine to generate H2S. Cystathionine, an intermediate in the canonical transsulfuration pathway competes with cysteine for binding to CSE, thus inhibiting H2S synthesis (red dotted line). MST is a sulfurtransferase, which catalyzes the transfer of the sulfur atom from mercaptopyruvate to an active site cysteine thiol to form a cysteine persulfide. The latter, in the presence of reductants can release H2S. αKB denotes α-ketobytyrate. B. The first step in the reactions catalyzed by CBS, CSE and CAT/AAT is the formation of an external aldimine via a Schiff base linkage between PLP and the amino acid. CBS can bind either serine or cysteine, CSE can bind cysteine or homocysteine, while CAT/AAT can bind aspartate or cysteine sulfinic acid (CSA) in addition to cysteine at this position. C. CBS has a regulatory heme cofactor that is ligated by His65 and Cys52 (human protein numbering). One electron reduction to the ferrous state promotes binding of exogenous ligands such as CO or NO leading to inactive enzyme. The heme harbors nitrite reductase activity and forms nitrosyl heme, which is 5-coordinate. The broken line to His65 indicates that this residue serves as a ligand when CO but not when NO is bound. The ferrous nitrosyl and ferrous carbonyl forms of CBS are readily converted to the ferric state in the presence of O2.
Paper: Catalytic Promiscuity and Heme-dependent Redox Regulation of H2S Synthesis. Ruma Banerjee. Curr Opin Chem Biol. ;37:115-121. PMC5410396, F1
Pathway figure: Overview of H2S synthesizing reactions
